# Hydrophthalmos
Organism: Homo sapiens
Source: DisGeNet, disease

Members (4):
1. CYP1B1, LTBP2, MYOC, TEK